# 3alpha,7alpha-dihydroxy-5beta-cholestanate---CoA ligase
EC 6.2.1.28
Class: Ligases > Forming carbon-sulfur bonds > Acid-thiol ligases
Systematic name: (25R)-3alpha,7alpha-dihydroxy-5beta-cholestan-26-oate:CoA ligase (AMP-forming)
Also called: 3alpha,7alpha-dihydroxy-5beta-cholestanoyl coenzyme A synthetase; DHCA-CoA ligase; 3alpha,7alpha-dihydroxy-5beta-cholestanate:CoA ligase (AMP-forming)

Reaction:
- ATP + (25R)-3alpha,7alpha-dihydroxy-5beta-cholestan-26-oate + CoA = AMP + diphosphate + (25R)-3alpha,7alpha-dihydroxy-5beta-cholestanoyl-CoA

Reactions in KEGG:
- ATP + 3alpha,7alpha-Dihydroxy-5beta-cholestanate + CoA <=> AMP + Diphosphate + 3alpha,7alpha-Dihydroxy-5beta-cholestanoyl-CoA (R04507)

Substrates:
- ATP; (25R)-3alpha,7alpha-dihydroxy-5beta-cholestan-26-oate; CoA

Products:
- AMP; diphosphate; (25R)-3alpha,7alpha-dihydroxy-5beta-cholestanoyl-CoA

History:
- EC 6.2.1.28 created 1992

References:
- Prydz K et al. Subcellular localization of 3 alpha, 7 alpha-dihydroxy- and 3 alpha,7 alpha,12 alpha-trihydroxy-5 beta-cholestanoyl-coenzyme A ligase(s) in rat liver. J Lipid Res 29:997-1004 (1988) PMID:3183523
